ERRFI1: innate immunity interactions
Curated in InnateDB. Organism: Homo sapiens.

- ALK interacts with ERRFI1 (physical association). pull down, fibroblast, kidney, PMID 19815557; affinity chromatography technology, PMID 19815557
- EGFR interacts with ERRFI1 (physical association). pull down, fibroblast, kidney, PMID 19815557; affinity chromatography technology, PMID 19531499; affinity chromatography technology, PMID 18271526; affinity chromatography technology, PMID 19815557; affinity chromatography technology, PMID 23956138; affinity chromatography technology, PMID 24797263
- ERRFI1 interacts with GRB2 (physical association). affinity chromatography technology, PMID 21706016; coimmunoprecipitation, epithelial cell, embryonic kidney cell line, PMID 21988832; affinity chromatography technology, PMID 21988832
- ERRFI1 interacts with POLR2F (transcriptional regulation; ERRFI1 dna). chromatin immunoprecipitation assay, lymphocyte, Burkitt lymphoma cell line, PMID 23994473
- PDGFRB interacts with ERRFI1 (physical association). pull down, fibroblast, kidney, PMID 19815557; affinity chromatography technology, PMID 19815557